Gla protein (cpd12845) in ModelSEED biochemistry

formula C7H6N2O6R2, charge -2, mass 216.0; SMILES *NC(=O)[C@H](CC(C(=O)[O-])C(=O)[O-])NC(*)=O

Synonyms: Peptidyl-4-carboxyglutamate

KEGG C06246

Consumed in:
- Vitamin K1 oxide + Gla protein <=> Reduced Vitamin K + Gla protein precursor (rxn06863, EC 6.4.-.-)
- H2O + H+ + Vitamin K1 oxide + Gla protein <=> O2 + CO2 + Phytonadiol + Gla protein precursor (rxn12005, EC 4.1.1.90)
- H2O + H+ + Gla protein + 2,3-Epoxymenaquinone <=> O2 + CO2 + Menaquinol + Gla protein precursor (rxn16837, EC 4.1.1.90)